Intestinal Mucosal Immune Barrier: A Powerful Firewall Against Severe Acute Pancreatitis-Associated Acute Lung Injury via the Gut-Lung Axis
Intestinal Mucosal Immune Barrier: A Powerful Firewall Against Severe Acute Pancreatitis-Associated Acute Lung Injury via the Gut-Lung Axis. Fan Li, et al. J Inflamm Res. 2024;17:2173-2193. PMC11016262, F2

Interactions between gut microbiota and the intestinal mucosal immunity. Intestinal microorganisms in the body can be classified into two main categories: probiotic and pathogenic bacteria. Pathogenic bacteria include: Salmonella spp, Staphylococcus aureus, Vibrio parahaemolyticus, Bacillus spp, Campylobacter jejuni; The probiotic bacteria in the body could stimulate the expression of α4β7 by T cells and B cells, then enter into the blood circulation; Bifidobacterium induce the expression of CD4+ T cells, increase the number of IgA by plasma cells, and release IL-10 by the induction of spleen cells and DC-CD4+ T cells; Lactobacillus could stimulate LPLs, thereby activating STAT3 signaling pathway and ISCs to enhance intestinal mucosal immunity; SCFAs produced by plasma cells could modulate the macrophages and dendritic cells to maintain the intestinal function; During SAP, the abundance of pathogenic bacteria increases and part of them could enter the body through the damaged tight junction; M cells play an important role in resistance to the pathogenic bacteria by targeting CGRP; Lactobacillus acidophilus combined with Bacillus subtilis can stimulate the production of CD4+T cells and SIgA+ cells, resulting in the increase in GPR43, GPR41, AhR and HIF-1α; The presence of Clostridium butyricum could enhance the Treg response and suppress the Th1 and Th17 response.

Text mining of the figure suggests these Homo sapiens genes: CD4, NOD1, NOD2
